Gluconeogenesis in Chlorobaculum tepidum (strain ATCC 49652 / DSM 12025 / NBRC 103806 / TLS) (Chlorobium tepidum)

Class: Carbohydrate biosynthesis

Member: Phosphoenolpyruvate carboxykinase [GTP], gene pckG (CT2232), UniProt Q8KAD1, EC 4.1.1.32
  oxaloacetate + GTP = phosphoenolpyruvate + GDP + CO2 [RHEA:10388]
  Cofactors: Mn(2+)
  Location: Cytoplasm
  Function: Catalyzes the conversion of oxaloacetate (OAA) to phosphoenolpyruvate (PEP), the rate-limiting step in the metabolic pathway that produces glucose from lactate and other precursors derived from the citric acid cycle.
  Evidence for the pathway: by sequence model
Member: Glucose-6-phosphate isomerase, gene pgi (CT0988), UniProt Q8KDQ7, EC 5.3.1.9
  alpha-D-glucose 6-phosphate = beta-D-fructose 6-phosphate [RHEA:11816]
  Location: Cytoplasm
  Function: Catalyzes the reversible isomerization of glucose-6-phosphate to fructose-6-phosphate.
  Evidence for the pathway: by sequence model
Member: Triosephosphate isomerase, gene tpiA (CT1444), UniProt Q8KCH7, EC 5.3.1.1
  D-glyceraldehyde 3-phosphate = dihydroxyacetone phosphate [RHEA:18585]
  Location: Cytoplasm
  Function: Involved in the gluconeogenesis. Catalyzes stereospecifically the conversion of dihydroxyacetone phosphate (DHAP) to D-glyceraldehyde-3-phosphate (G3P).
  Evidence for the pathway: by sequence model
